Curated chemical-gene interactions, Comparative Toxicogenomics Database
Organism: Gasterosteus aculeatus

The compound results in increased expression of mRNA:
- CYP1A, CYP1B1, CYP1C1, CYP1C2 (PMID 21354474)

Compound: 3,4,5,3',4'-pentachlorobiphenyl (MeSH C023035)
